folate transformations I
Source: HumanCyc, through Pathway Commons. Organism: Homo sapiens.
Pathway Commons derived these pairs by rule from the database's reactions. Any PMIDs belong to those reactions, and may not test the pair.

Binary relations derived from the pathway's reactions:
- S-adenosyl-L-methionine zwitterion affects MTHFR [PMID 2383427, 11929966, 29891918].
- ALDH1L1 catalyses a step that precedes the step catalysed by SHMT1 [PMID 2733692, 8505317, 8611185, 9038835, 9753690, 18848533 and 2 more]; SHMT2 [PMID 8999870, 18848533].
- ALDH1L2 catalyses a step that precedes the step catalysed by SHMT1 [PMID 8505317, 21238436]; SHMT2 [PMID 8999870, 21238436].
- MTHFD1 catalyses a step that precedes the step catalysed by ALDH1L1 [PMID 1881876, 2733692, 2786332, 3053686, 3871768, 18848533 and 2 more]; ALDH1L2 [PMID 1881876, 21238436].
- MTHFD1L catalyses a step that precedes the step catalysed by ALDH1L1 [PMID 16171773, 18848533]; ALDH1L2 [PMID 16171773, 21238436]; MTHFD1 [PMID 1881876, 16171773].
- MTHFR catalyses a step that precedes the step catalysed by MTR [PMID 2383427, 2407589, 9013615, 11929966, 29891918].
- MTR catalyses a step that precedes the step catalysed by MTHFD1L [PMID 2407589, 9013615, 16171773]; MTHFD1 [PMID 1881876, 2407589, 8968736, 9013615]; SHMT1 [PMID 2407589, 8505317, 8611185, 8968736, 9013615, 9038835]; SHMT2 [PMID 2407589, 8999870, 9013615].
- SHMT1 catalyses a step that precedes the step catalysed by MTHFD1L [PMID 8505317, 16171773]; MTHFD1 [PMID 1881876, 2786332, 8505317, 8611185, 9038835]; MTHFR [PMID 2383427, 7726158, 8505317, 9753690, 11929966, 29891918]; SHMT2 [PMID 627563, 8999870].
- SHMT2 catalyses a step that precedes the step catalysed by MTHFD1L [PMID 8218174, 8505317, 8611185, 8999870, 9038835, 12937168 and 3 more]; MTHFD1 [PMID 1881876, 8218174, 8505317, 8611185, 8999870, 9038835 and 1 more]; MTHFR [PMID 2383427, 8999870, 11929966, 29891918].
- formate is consumed under control of MTHFD1L [PMID 12937168, 16171773, 19948730]; MTHFD1 [PMID 1881876, 3053686, 3871768, 12937168].
- tetrahydrofolyl-poly(glutamic acid) macromolecule is consumed under control of MTHFD1L [PMID 16171773]; MTHFD1 [PMID 1881876, 3053686, 3871768]; SHMT1 [PMID 8505317, 9753690]; SHMT2 [PMID 8999870].
- L-serine zwitterion is consumed under control of SHMT1 [PMID 8505317, 9753690]; SHMT2 [PMID 8999870].
- glycine zwitterion is consumed under control of SHMT1 [PMID 8505317]; SHMT2 [PMID 8999870, 21876188].
- L-homocysteine zwitterion is consumed under control of MTR [PMID 2407589, 9013615].
- dimethyl sulfide is used to produce tetrahydrofolyl-poly(glutamic acid) macromolecule, trimethylsulfonium.
- tetrahydrofolyl-poly(glutamic acid) macromolecule is used to produce ammonium; glycine zwitterion [PMID 9753690].
- L-serine zwitterion is used to produce glycine zwitterion [PMID 9753690].
- glycine zwitterion is used to produce tetrahydrofolyl-poly(glutamic acid) macromolecule [PMID 9753690]; ammonium [PMID 16616139, 17088322]; L-serine zwitterion [PMID 9753690, 21876188].
- L-homocysteine zwitterion is used to produce L-methionine zwitterion, tetrahydrofolyl-poly(glutamic acid) macromolecule.
- ALDH1L1 controls production of formate [PMID 18848533]; tetrahydrofolyl-poly(glutamic acid) macromolecule [PMID 18848533, 20498374, 21238436].
- ALDH1L2 controls production of formate [PMID 21238436]; tetrahydrofolyl-poly(glutamic acid) macromolecule [PMID 20498374, 21238436].
- MTR controls production of L-methionine zwitterion, tetrahydrofolyl-poly(glutamic acid) macromolecule [PMID 2407589, 9013615].
- SHMT1 controls production of L-serine zwitterion, tetrahydrofolyl-poly(glutamic acid) macromolecule [PMID 8505317]; glycine zwitterion [PMID 627563, 3110140, 6795186, 8505317, 9753690, 11802770].
- SHMT2 controls production of glycine zwitterion, tetrahydrofolyl-poly(glutamic acid) macromolecule [PMID 8999870]; L-serine zwitterion [PMID 8999870, 21876188].
- formate reacts with tetrahydrofolyl-poly(glutamic acid) macromolecule [PMID 3053686, 3871768].
- tetrahydrofolyl-poly(glutamic acid) macromolecule reacts with L-serine zwitterion [PMID 9753690]; glycine zwitterion.

Genes (8): ALDH1L1, ALDH1L2, MTHFD1, MTHFD1L, MTHFR, MTR, SHMT1, SHMT2
Small molecules (10): L-homocysteine zwitterion; L-methionine zwitterion; L-serine zwitterion; S-adenosyl-L-methionine zwitterion; ammonium; dimethyl sulfide; formate; glycine zwitterion; tetrahydrofolyl-poly(glutamic acid) macromolecule; trimethylsulfonium